Relations of Homo sapiens FSHR in Comparative Toxicogenomics Database, through Pathway Commons
This database curates links between chemicals and genes. Its gene-to-gene pairs are inferred by rule, often only because both genes are linked to the same chemical, so the cited papers may not show a direct effect.

FSHR catalyses a step that precedes the step catalysed by CGA [PMID 23071612]; CGB3 [PMID 19541795]; CGB5 [PMID 19541795]; CGB8 [PMID 19541795]; LHB [PMID 23071612].
FSHR changes the state of ARRB2 [PMID 25191754]; CARM1 [PMID 20360387]; DISC1 [PMID 16293762]; ESR1 [PMID 20360387]; GLP1R [PMID 25191754]; GRK2 [PMID 25191754]; HRH2; INHBA [PMID 20074812]; PDE4B [PMID 16293762]; PRL [PMID 20074812]; PTK2 [PMID 12826277]; RAP1B [PMID 21693435]; TFF1 [PMID 20360387].
FSHR controls production of 3',5'-cyclic AMP.
FSHR has its expression controlled by FSHB.
FSHR is affected by 2,3,7,8-tetrachlorodibenzodioxine [PMID 20823264]; CGP 52608 [PMID 28238834]; Chorionic gonadotropin [PMID 28648634]; Copper [PMID 34871762]; aflatoxin B1 [PMID 27153756]; alpha-naphthoflavone [PMID 20823264]; benzo[a]pyrene [PMID 27901495]; bisphenol A [PMID 28648634]; cisplatin [PMID 23956100]; doxorubicin [PMID 23956100]; formaldehyde [PMID 27905399]; malathion [PMID 32069766]; microcystin-LR [PMID 37342990]; mono(2-ethylhexyl) phthalate [PMID 22401849]; paclitaxel [PMID 23956100]; sodium arsenite [PMID 28589171, 29301061].
FSHR is in a complex with RORA.